SVBP: pathway-derived functional interactions
Reactome functional interaction network. Organism: Homo sapiens.

SVBP is functionally linked, without direction, to [same complex] VASH1, VASH2.